SYT1: pathway-derived functional interactions
Reactome functional interaction network. Organism: Homo sapiens.

SYT1 acts on [activation, catalysis, inhibition, same complex, shared input] SNAP25, STX1A.
SYT1 acts on [catalysis, same complex, shared input] CPLX1, PPFIA1, PPFIA2, PPFIA3, PPFIA4, RIMS1, STXBP1, TSPOAP1.
SYT1 acts on and is acted on by [activation, catalysis, same complex, shared input] UNC13B.
SYT1 is acted on by [activation] APBA1, CASK, LIN7A, LIN7B, LIN7C.
SYT1 is acted on by [catalysis, same complex, shared input] SLC18A3.
SYT1 is acted on by [expression control] TFAP2A.
SYT1 is functionally linked, without direction, to [activation, inhibition, same complex] VAMP2.
SYT1 is functionally linked, without direction, to [same complex, shared input] AAK1, ACTR2, ACTR3, AMPH, AP2A1, AP2A2, AP2B1, AP2M1, AP2S1, ARPC1A, ARPC2, ARPC3, ARPC4, ARPC5, BIN1, CLTA, CLTB, CLTC, CLTCL1, CTTN, DNAJC6, DNM2, EPS15, FCHO1, FCHO2, FNBP1, FNBP1L, GAK, GAPVD1, HIP1, HIP1R, HSPA8, ITSN1, NECAP1, OCRL, PACSIN2, PIK3C2A, RAB5A, REPS1, SGIP1, SH3GL2, SNX9, STON2, SYNJ1, SYNJ2, TRIP10, UNC13D, VAMP1, WASL.
SYT1 is functionally linked, without direction, to [same complex] DNAJC5, GAD1, GAD2, RAB3A, SLC17A7, SLC18A2, SLC32A1.